CIITA (Homo sapiens): relations recorded in PhosphoSitePlus

CIITA has its phosphorylation controlled by GSK3B [PMID 17991736]; MAPK1 [PMID 15210796, 17095509, 18245089, 20538595, 26181363]; MAPK3 [PMID 15210796, 17095509, 18245089, 20538595, 26181363]; PRKACA [PMID 11416140, 21712546].